Gluconeogenesis in Streptococcus sanguinis (strain SK36)

Class: Carbohydrate biosynthesis

Member: Fructose-1,6-bisphosphatase class 3, gene fbp (SSA_1056), UniProt A3CMR5, EC 3.1.3.11
  beta-D-fructose 1,6-bisphosphate + H2O = beta-D-fructose 6-phosphate + phosphate [RHEA:11064]
  Cofactors: Mn(2+)
  Evidence for the pathway: by sequence model
